Possible Homo sapiens genes, matched automatically to the figure's text: E2F4, SMAD4, BUB1, BUB3, CDK2, CDK7, SKP2, F12

Caption: KEGG metabolic pathway map showing significantly differentially expressed genes within the cell cycle pathway for midgut control versus UCS. Red coloured genes are downregulated and purple coloured genes upregulated. All DE genes were upregulated in this pathway.
Paper: Mid and hindgut transcriptome profiling analysis of Atlantic salmon (Salmon salar) under unpredictable chronic stress. Signe Dille Løvmo, et al. R Soc Open Sci. 2020 Feb;7(2):191480. PMC7062075, F4
Pathway figure: KEGG metabolic pathway map showing significantly differentially expressed genes within the cell cycle pathway for midgut control versus UCS
